Organism: Homo sapiens
Source: CollecTRI
Content: signed transcription factor to target gene interactions collected from curated and text-mined resources

Activated targets (4):
- CCND1 (cyclin D1): ExTRI, NTNU curated; PMID 12820964, 21518760
- EPSTI1 (epithelial stromal interaction 1): TRRUST; PMID 24096480
- MMP14 (matrix metallopeptidase 14): ExTRI, TRRUST; PMID 23812425
- MMP9 (matrix metallopeptidase 9): ExTRI, TRRUST; PMID 21151179

Repressed targets (4):
- CDH2 (cadherin 2): TRRUST; PMID 20728449
- FN1 (fibronectin 1): TRRUST; PMID 20728449
- HBB (hemoglobin subunit beta): GOA, SIGNOR; PMID 10756197
- VIM (vimentin): TRRUST; PMID 20728449

Targets with no sign in the literature, counted as activated by default (13):
- CDH1 (cadherin 1): ExTRI, NTNU curated, TRRUST; PMID 17671186, 20728449, 21151179, 23518002
- ABCB1 (ATP binding cassette subfamily B member 1): ExTRI; PMID 25040744
- PIK3C3 (phosphatidylinositol 3-kinase catalytic subunit type 3): ExTRI; PMID 18353772
- PIK3R1 (phosphoinositide-3-kinase regulatory subunit 1): ExTRI; PMID 18353772
- HBG1 (hemoglobin subunit gamma 1): ExTRI; PMID 16023392
- BCL2 (BCL2 apoptosis regulator): ExTRI; PMID 25040744
- NUMB (NUMB endocytic adaptor protein): ExTRI; PMID 23977446
- CALCA (calcitonin related polypeptide alpha): ExTRI; PMID 18353772
- CD44 (CD44 molecule (IN blood group)): ExTRI; PMID 23518002
- AXIN1 (axin 1): ExTRI; PMID 22761862
- PTK2 (protein tyrosine kinase 2): ExTRI; PMID 12820964, 16823799, 18353772
- TIAM1 (TIAM Rac1 associated GEF 1): ExTRI; PMID 23264848
- SLC22A3 (solute carrier family 22 member 3): TRRUST; PMID 17671186

Transcription factor: KLF8 (KLF transcription factor 8)
